MNXR156665: EX adpman

Reaction: ADP-alpha-D-mannose (MNXM1104866) [side 1] = ADP-alpha-D-mannose (MNXM1104866) [side 2]
Mass and charge balanced. Transport between compartments.
Compounds:
- ADP-alpha-D-mannose (MNXM1104866; chebi:28845), C16H25N5O15P2, charge 0, SMILES NC1=C2N=CN([C@@H]3O[C@H](COP(=O)(O)OP(=O)(O)O[C@H]4O[C@H](CO)[C@@H](O)[C@H](O)[C@@H]4O)[C@@H](O)[C@H]3O)C2=NC=N1

The same reaction in each source database:
- BiGG EX_adpman_e (EX adpman): Adenosine-5'-Diphosphate-D-Mannose [model boundary] = Adenosine-5'-Diphosphate-D-Mannose [extracellular]
- BiGG HMR_9184 (HMR 9184): Adenosine-5'-Diphosphate-D-Mannose [extracellular] = Adenosine-5'-Diphosphate-D-Mannose [cytosol]
